MNXR199007: reaction in the MetaNetX namespace

Reaction: UDP (MNXM1102130) + Und-P-Gal (MNXM1566042) = di-trans,poly-cis-Undecaprenyl phosphate (MNXM1372531) + UDP-D-galactose (MNXM741191)
Not balanced or not checked.

The same reaction in each source database:
- KEGG R12814: UDP-D-galactose + di-trans,poly-cis-Undecaprenyl phosphate <=> UDP + Und-P-Gal
